An enzyme

Reaction
dTDP-beta-L-evernosamine + 2 NADPH + 2 H+ + 2 O2 = dTDP-2,3,6-trideoxy-3-C-methyl-4-O-methyl-3-nitroso-beta-L-arabino-hexopyranose + 2 NADP+ + 3 H2O (overall reaction)
(1a) dTDP-beta-L-evernosamine + NADPH + H+ + O2 = dTDP-N-hydroxy-beta-L-evernosamine + NADP+ + H2O
(1b) dTDP-N-hydroxy-beta-L-evernosamine + NADPH + H+ + O2 = dTDP-2,3,6-trideoxy-3-C-methyl-4-O-methyl-3-nitroso-beta-L-arabino-hexopyranose + NADP+ + 2 H2O

Reactions in KEGG
dTDP-beta-L-evernosamine + 2 NADPH + 2 H+ + 2 Oxygen <=> dTDP-2,3,6-trideoxy-3-C-methyl-4-O-methyl-3-nitroso-beta-L-arabino-hexopyranose + 2 NADP+ + 3 H2O (R10664)
dTDP-beta-L-evernosamine + NADPH + H+ + Oxygen <=> dTDP-N-hydroxy-beta-L-evernosamine + NADP+ + H2O (R10662)
dTDP-N-hydroxy-beta-L-evernosamine + NADPH + H+ + Oxygen <=> dTDP-2,3,6-trideoxy-3-C-methyl-4-O-methyl-3-nitroso-beta-L-arabino-hexopyranose + NADP+ + 2 H2O (R10663)

Substrates
dTDP-beta-L-evernosamine; NADPH; H+; O2; dTDP-N-hydroxy-beta-L-evernosamine

Products
dTDP-2,3,6-trideoxy-3-C-methyl-4-O-methyl-3-nitroso-beta-L-arabino-hexopyranose; NADP+; H2O; dTDP-N-hydroxy-beta-L-evernosamine

This enzyme is L-evernosamine nitrososynthase.
EC 1.14.13.187
Class: Oxidoreductases > Acting on paired donors, with incorporation or reduction of molecular oxygen > With NADH or NADPH as one donor, and incorporation of one atom of oxygen into the other donor
Systematic name: dTDP-beta-L-evernosamine,NADPH:oxygen oxidoreductase (N-hydroxylating)

Comment
Requires FAD. Isolated from the bacterium Micromonospora carbonacea var. africana. The nitroso group is probably spontaneously oxidized to a nitro group giving dTDP-beta-L-evernitrose, which is involved in the biosynthesis of the antibiotic everninomycin. The reaction was studied using dTDP-beta-L-4-epi-vancosamine (dTDP-4-O-desmethyl-beta-L-evernitrosamine).

Orthologs
L-evernosamine nitrososynthase (evdC, K27592)

History
EC 1.14.13.187 created 2014

References
Hu Y et al. A unifying nitrososynthase involved in nitrosugar biosynthesis. J Am Chem Soc 130:15756-7 (2008) PMID:18983146
Vey JL et al. Structure and mechanism of ORF36, an amino sugar oxidizing enzyme in everninomicin biosynthesis . Biochemistry 49:9306-17 (2010) PMID:20866105
